Pathway figure: Efferocytosis in tumor
Paper: Efferocytosis: The Janus‐Faced Gatekeeper of Aging and Tumor Fate. Zaoqu Liu, et al. Aging Cell. 2025 Feb;24(2). PMC11822654, F4

Caption: Role of efferocytosis in tumor. Efferocytosis promotes the formation of immunosuppressive TME, tumor growth, and metastasis. First, after phagocytosis of dying cells in the TME by TAMs, cholesterol, a product of digestion, activates PPAR‐γ and LXR‐α, which subsequently, through a downstream signaling pathway, polarizes the TAMs toward the M2 phenotype. M2‐like macrophages secrete anti‐inflammatory cytokines, for example, IL‐4, IL‐10, and TGF‐β, which recruit Treg, and Th2 cells. These anti‐inflammatory factors recruit Treg, Th2 cells, which participate in the formation of an immunosuppressive TME. Reduced antigen presentation to T cells by M2‐like macrophages suppresses CD8+ T cells, ultimately impairing antigen‐dependent antitumor immunity. In addition, the efferocytosis process induces upregulation of PD‐L1. PD‐L1 binds to PD‐1 receptor expressed on tumor–infiltrating activated T cells, leading to negative regulation of tumor‐reactive T cell activation and attenuation of antitumor T cell responses. Efferocytosis directly activates the NLRP3 inflammasome in macrophages, which activate downstream caspase‐1 and lead to subsequent IL‐1β secretion, thereby promoting tumor growth. M2‐like macrophages produce growth factors, such as EGF, FGF, and VEGF, which promote tumor vascularization. Efferocytosis directly activates nlrp3 inflammatory vesicles in macrophages, which activate downstream caspase‐1 and lead to subsequent IL‐1β secretion, thereby promoting tumor growth. M2‐like macrophages produce growth factors, such as EGF, FGF, and VEGF, which promote tumor vascularization. These new blood vessels provide the main pathway for tumor cells to leave the primary tumor site and enter the circulation, thus promoting metastatic spread of the tumor. Finally, M2‐like macrophages also secrete MMP‐9, which digests the extracellular matrix and promotes tumor metastasis
